A compound

Properties:
* Formula: C15H22N2O16P2
* Exact mass: 548.0445
* Mol weight: 548.29

Reactions:
* UDP-4-dehydro-6-deoxy-D-glucose <=> this compound (R08704, EC 1.1.1.-, 5.1.3.-)
* this compound + NADPH + H+ <=> UDP-L-rhamnose + NADP+ (R08705, EC 1.1.1.-)

Pathways:
* O-Antigen nucleotide sugar biosynthesis (map00541)
* Metabolic pathways (map01100)
* Biosynthesis of nucleotide sugars (map01250)

Modules:
* UDP-L-Rha biosynthesis, UDP-Glc => UDP-L-Rha (M01021)

The compound described above: UDP-4-keto-rhamnose
KEGG compound C17328

Cross-references:
* PubChem: 96023692
* ChEBI: 81012
* J-GLOBAL: J2.806.269I
